EFNA5: innate immunity interactions
Curated in InnateDB. Organism: Homo sapiens.

LYL1 interacts with EFNA5 (physical association; EFNA5 dna). chromatin immunoprecipitation array, lymphocyte, chronic myeloid leukemia cell line, PMID 18160048